Organism: Mus musculus

Receptors in cell-cell communication lists:
1. A0A338P795: listed by OmniPath ligrecextra; PMID 32196115
2. Gpc1 (Glypican-1): listed by OmniPath ligrecextra; stimulation; PMID 11336704
3. Gpc4 (Glypican-4): listed by OmniPath ligrecextra; PMID 11336704
4. Itga3 (Integrin alpha-3): listed by OmniPath ligrecextra; PMID 32196115
5. Itga5 (Integrin alpha-5): listed by OmniPath ligrecextra; stimulation; PMID 12682293, 11158588
6. Itgb1 (Integrin beta-1): listed by OmniPath ligrecextra; stimulation; PMID 12682293
7. Itgb3 (Integrin beta-3): listed by OmniPath ligrecextra; PMID 12682293
8. Kdr (Vascular endothelial growth factor receptor 2): listed by OmniPath ligrecextra; PMID 12029087, 12682293

Ligand: D3Z556